MNXR179565: RXN1F-152

Reaction: all-trans-beta-carotene = all-trans-zeaxanthin
Not balanced or not checked.

The same reaction in each source database:
- ModelSEED rxn30998 (RXN1F-152; reac_1180): beta-Carotene = Zeaxanthin
